Organism: Rhodopseudomonas palustris (strain BisB18)

Sub-pathway: sulfite from sulfate
Step 1 of 3: Sulfate adenylyltransferase subunit 2, gene cysD (RPC_0063), UniProt Q21D94, EC 2.7.7.4
  sulfate + ATP + H(+) = adenosine 5'-phosphosulfate + diphosphate [RHEA:18133]
  Function: With CysN forms the ATP sulfurylase (ATPS) that catalyzes the adenylation of sulfate producing adenosine 5'-phosphosulfate (APS) and diphosphate, the first enzymatic step in sulfur assimilation pathway. APS synthesis involves the formation of a high-energy phosphoric-sulfuric acid anhydride bond driven by GTP hydrolysis by CysN coupled to ATP hydrolysis by CysD.
  Evidence for the pathway: by sequence model

Pathway: hydrogen sulfide biosynthesis (sulfur metabolism) in Rhodopseudomonas palustris (strain BisB18).
